AP1M2: innate immunity interactions
Curated in InnateDB. Organism: Homo sapiens.

AP2B1 interacts with AP1M2 (physical association). affinity chromatography technology, PMID 16189514; two hybrid, PMID 25416956